Action of gut microbiota and their metabolites in the gastrointestinal tract
From neuro-immune command circuits to microbiota-mediated regulation in the gastrointestinal tumor microenvironment. Yuhan Chen, et al. Front Immunol. 2026 Jan 28;17(NA). PMC12891202, F3

Mechanisms of action of gut microbiota and their metabolites in the gastrointestinal tract. Helicobacter pylori activates the PI3K-AKT-β-catenin signaling axis through the CagA virulence factor, driving TAN. Fn-secreted LPS promotes macrophage inflammatory responses via TLR4/Myd88. 5-HT activates the PI3K/mTOR pathway through the HTR2B receptor, facilitating tumor metabolic reprogramming and metastasis. SCFAs like butyrate inhibit PD-L1/IL-10 expression in TAMs via the GPR109A receptor, improving the immune microenvironment. Tryptophan-metabolizing bacteria activate the AhR-IDO1 pathway through kynurenine (Kyn), suppressing T cell function and forming an immunosuppressive microenvironment

Possible Homo sapiens genes, matched automatically to the figure's text: AHR, HTR2B, TLR4, MYD88, CTNNB1, IDO1, HOPX, CCL2, MTOR, HIF1A
